benzylglucosinolate aglycone (cpd23692) in ModelSEED biochemistry

formula C8H7NO4S2, charge -2, mass 247.0; SMILES O=S(=O)([O-])O[N-]C(=S)Cc1ccccc1; InChIKey ZHNLQUSUYXSVEQ-UHFFFAOYSA-L

Synonyms: (Z)-phenyl-N-(sulfonatooxy)methanimidothioate; 2-benzyl-thiohydroximate-O-sulfate; phenyl-N-(sulfonatooxy)methanimidothioate

MetaCyc CPD-13006; ChEBI 183061

Formed in:
- H2O + Glucotropeolin <=> H+ + beta-D-Glucose + benzylglucosinolate aglycone (rxn22320, EC 3.2.1.147)
- H2O + Glucotropeolin <=> D-Glucose + H+ + benzylglucosinolate aglycone (rxn45239)
Consumed in:
- benzylglucosinolate aglycone => Sulfate + S + Benzyl cyanide (rxn22321)
- benzylglucosinolate aglycone => Sulfate + Benzyl thiocyanate (rxn22322, EC 4.99.1.M6)
- benzylglucosinolate aglycone => Sulfate + Benzyl isothiocyanate (rxn22323)